thymic stromal lymphopoietin
KEGG ortholog K05436
Symbol: TSLP

## Pathways
- Cytokine-cytokine receptor interaction (map04060)
- JAK-STAT signaling pathway (map04630)

## Functional classification
- KEGG Orthology (KO) > Brite Hierarchies > Protein families: signaling and cellular processes > Cytokines and neuropeptides
- Cytokines and neuropeptides > Cytokines > CSF and other factors

## Genes in model organisms
- Homo sapiens (human): TSLP
- Mus musculus (house mouse): Tslp
- Rattus norvegicus (rat): Tslp

## References
- Reche PA et al. Human thymic stromal lymphopoietin preferentially stimulates myeloid cells. J Immunol 167:336-43 (2001) doi:10.4049/jimmunol.167.1.336
- Ziegler SF et al. The biology of thymic stromal lymphopoietin (TSLP). Adv Pharmacol 66:129-55 (2013) doi:10.1016/B978-0-12-404717-4.00004-4
